Reaction: Reduced glutathione + t-Butylhydroperoxide <-> H2O + Oxidized glutathione + t-Butanol (SABIO-RK)

Homo sapiens: glutathione peroxidase (EC 1.11.1.9), GPX2 (P18283). Source: Selenium-dependent and non-selenium-dependent glutathione peroxidases in human tissue extracts (PMID 6882790).
  t-Butylhydroperoxide + Reduced glutathione => H2O + t-Butanol + Oxidized glutathione; recombinant; pH 7, 37 °C; Km(t-Butylhydroperoxide) 2.4e-05 M, concentration(t-Butylhydroperoxide) 0.00025 M, concentration(Reduced glutathione) 0.001 M, Km(Reduced glutathione) 0.00133 M
Mus musculus: glutathione peroxidase (EC 1.11.1.9), Gpx1 (P11352). Source: Knockout of SOD1 promotes conversion of selenocysteine to dehydroalanine in murine hepatic GPX1 protein (PMID 21420488).
  Reduced glutathione + t-Butylhydroperoxide => t-Butanol + Oxidized glutathione + H2O; tissue liver; rate law Michaelis-Menten; pH 7, 25 °C; concentration(Reduced glutathione) 0.002 M, Km(t-Butylhydroperoxide) 2.9e-05 ± 1e-06 M, Vmax 3.033 ± 0.03333 M s^-1 g^-1, kcat/Km(t-Butylhydroperoxide) 2.4e+09 ± 3e+07 M^-1 s^-1, concentration(t-Butylhydroperoxide) 3e-06 to 0.0003 M, kcat 6.7e+04 ± 1000 s^-1
  t-Butylhydroperoxide + Reduced glutathione => Oxidized glutathione + H2O + t-Butanol; tissue liver; rate law Michaelis-Menten; pH 7, 25 °C; Vmax 1.883 ± 0.03333 M s^-1 g^-1, kcat/Km(t-Butylhydroperoxide) 1.7e+09 ± 3e+07 M^-1 s^-1, Km(t-Butylhydroperoxide) 2.4e-05 ± 1e-06 M, kcat 4.2e+04 ± 1000 s^-1, concentration(t-Butylhydroperoxide) 2.4e-06 to 0.00024 M, concentration(Reduced glutathione) 0.002 M
Oryza sativa: enzyme, GRXC6 (P55142). Source: GSH-dependent peroxidase activity of the rice (Oryza sativa) glutaredoxin, a thioltransferase (PMID 12207894).
  Reduced glutathione + t-Butylhydroperoxide => t-Butanol + H2O + Oxidized glutathione; rate law Michaelis-Menten; recombinant; pH 7; Vmax 0.00028 ± 2.5e-05 mol s^-1 g^-1, concentration(Reduced glutathione) 0.0003 M, Vmax/Km(t-Butylhydroperoxide) 0.8333 l g^-1 s^-1, Km(t-Butylhydroperoxide) 0.00031 ± 0.0004 M, concentration(unknown compound) 2e-05 M
Rattus norvegicus: glutathione peroxidase (EC 1.11.1.9), Gpx1 (P04041), Gpx4 (P36970). Source: Control of the NADPH supply and GSH recycling for oxidative stress management in hepatoma and liver mitochondria (PMID 30053395).
  t-Butylhydroperoxide + Reduced glutathione => t-Butanol + H2O + Oxidized glutathione; tissue AS-30D; rate law Michaelis-Menten; 37 °C; concentration(t-Butylhydroperoxide) 5e-05 to 0.001 M, Km(t-Butylhydroperoxide) 0.000256 ± 0.000171 M, concentration(unknown compound) 0.04 to 0.17 mg/ml, concentration(Reduced glutathione) 0.0015 to 0.02 M
  t-Butylhydroperoxide + Reduced glutathione => t-Butanol + Oxidized glutathione + H2O; tissue liver; rate law Michaelis-Menten; 37 °C; concentration(Reduced glutathione) 0.0015 to 0.02 M, concentration(t-Butylhydroperoxide) 5e-05 to 0.001 M, Km(t-Butylhydroperoxide) 0.000326 ± 5.2e-05 M, concentration(unknown compound) 0.02 to 0.09 mg/ml
  t-Butylhydroperoxide + Reduced glutathione => Oxidized glutathione + H2O + t-Butanol; tissue heart; rate law Michaelis-Menten; 37 °C; Km(t-Butylhydroperoxide) 0.000553 ± 0.00025 M, concentration(Reduced glutathione) 0.0015 to 0.02 M, concentration(t-Butylhydroperoxide) 5e-05 to 0.001 M, concentration(unknown compound) 0.035 to 0.08 mg/ml
Saccharomyces cerevisiae: glutathione peroxidase (EC 1.11.1.9), GRX2 (P17695). Source: The yeast glutaredoxins are active as glutathione peroxidases (PMID 11875065).
  Reduced glutathione + t-Butylhydroperoxide => Oxidized glutathione + H2O + t-Butanol; rate law Michaelis-Menten; pH 7.4; Km(t-Butylhydroperoxide) 0.00087 M, Vmax 0.00015 mol s^-1 g^-1, concentration(Reduced glutathione) 0.001 M, concentration(unknown compound) 1.25e-07 M, concentration(t-Butylhydroperoxide) 0 to 0.004 M
Saccharomyces cerevisiae: glutathione peroxidase (EC 1.11.1.9), GRX2 (P17695). Source: Role of yeast glutaredoxins as glutathione S-transferases (PMID 12684511).
  t-Butylhydroperoxide + Reduced glutathione => t-Butanol + Oxidized glutathione + H2O; rate law Michaelis-Menten; pH 7.4; Km(t-Butylhydroperoxide) 0.0022 M, concentration(Reduced glutathione) 0.001 M, kcat 14.3 s^-1, kcat/Km(t-Butylhydroperoxide) 6500 M^-1 s^-1
Saccharomyces cerevisiae: glutathione peroxidase (EC 1.11.1.9), GRX1 (P25373). Source: The yeast glutaredoxins are active as glutathione peroxidases (PMID 11875065).
  t-Butylhydroperoxide + Reduced glutathione => H2O + Oxidized glutathione + t-Butanol; rate law Michaelis-Menten; pH 7.4; Km(t-Butylhydroperoxide) 0.00037 M, concentration(unknown compound) 1.25e-07 M, concentration(Reduced glutathione) 0.001 M, concentration(t-Butylhydroperoxide) 0 to 0.0035 M, Vmax 0.000125 mol s^-1 g^-1
Saccharomyces cerevisiae: glutathione peroxidase (EC 1.11.1.9), GRX1 (P25373). Source: Role of yeast glutaredoxins as glutathione S-transferases (PMID 12684511).
  t-Butylhydroperoxide + Reduced glutathione => Oxidized glutathione + H2O + t-Butanol; rate law Michaelis-Menten; pH 7.4; Km(t-Butylhydroperoxide) 0.00037 M, kcat/Km(t-Butylhydroperoxide) 7800 M^-1 s^-1, concentration(Reduced glutathione) 0.001 M, kcat 2.9 s^-1, concentration(unknown compound) 1.25e-07 M